# hsa-miR-1301-5p

Organism: Homo sapiens
Source: miRTarBase
Content: experimentally tested microRNA to target interactions; genes are those of the organism named

Weak evidence from HITS-CLIP, PMID 19536157 (4):
- PLEKHG4 (pleckstrin homology and RhoGEF domain containing G4)
- RPS6KA1 (ribosomal protein S6 kinase A1)
- SCD5 (stearoyl-CoA desaturase 5)
- VPS13A (vacuolar protein sorting 13 homolog A)

Weak evidence from HITS-CLIP, PMID 21572407 (1):
SLC45A4

Weak evidence from HITS-CLIP, PMID 23313552 (1):
- PTGFRN (prostaglandin F2 receptor inhibitor)

Weak evidence from HITS-CLIP, PMID 23824327 (6):
DYRK4, FAM227A, GPRIN3, STK17A, SV2C, ZNF440

Weak evidence from PAR-CLIP, PMID 20371350 (2):
FRMD5, SKI

Weak evidence from PAR-CLIP, PMID 21572407 (2):
- TARBP2 (TARBP2 subunit of RISC loading complex)
- NDUFA6 (NADH:ubiquinone oxidoreductase subunit A6)

Weak evidence from PAR-CLIP, PMID 22012620 (5):
- MCM4 (minichromosome maintenance complex component 4)
- MSI2 (musashi RNA binding protein 2)
- NHSL2 (NHS like 2)
- PAK2 (p21 (RAC1) activated kinase 2)
- SHISA6 (shisa family member 6)

Weak evidence from PAR-CLIP, PMID 22100165 (1):
SAMD9L

Weak evidence from PAR-CLIP, PMID 22291592 (4):
ADAMTS17 SNX10 SLC35A1 STRN

Weak evidence from PAR-CLIP, PMID 23446348 (2):
MARCHF6, TEP1

Weak evidence from PAR-CLIP, PMID 23592263 (2):
ARL5C UPK2

Weak evidence from PAR-CLIP, PMID 24398324 (1):
C6orf120

Weak evidence from PAR-CLIP, PMID 26701625 (1):
REXO1

Weak evidence from PAR-CLIP, PMID 27292025 (4):
- RAD51 (RAD51 recombinase)
- SELENON (selenoprotein N)
- RPL41 (ribosomal protein L41)
- GCNT3 (glucosaminyl (N-acetyl) transferase 3, mucin type)
